L-tryptophan biosynthesis in Streptomyces avermitilis (strain ATCC 31267 / DSM 46492 / JCM 5070 / NBRC 14893 / NCIMB 12804 / NRRL 8165 / MA-4680)

Class: Amino-acid biosynthesis

Sub-pathway: L-tryptophan from chorismate
Step 2 of 5: Anthranilate phosphoribosyltransferase, gene trpD (SAV_6056), UniProt Q82AK1, EC 2.4.2.18
  N-(5-phospho-beta-D-ribosyl)anthranilate + diphosphate = 5-phospho-alpha-D-ribose 1-diphosphate + anthranilate [RHEA:11768]
  Cofactors: Mg(2+)
  Evidence for the pathway: by sequence model
Step 3 of 5: Phosphoribosyl isomerase A, gene priA (SAV_6158), UniProt Q82AA1, EC 5.3.1.16, 5.3.1.24
  1-(5-phospho-beta-D-ribosyl)-5-[(5-phospho-beta-D-ribosylamino)methylideneamino]imidazole-4-carboxamide = 5-[(5-phospho-1-deoxy-D-ribulos-1-ylimino)methylamino]-1-(5-phospho-beta-D-ribosyl)imidazole-4-carboxamide [RHEA:15469]
  N-(5-phospho-beta-D-ribosyl)anthranilate = 1-(2-carboxyphenylamino)-1-deoxy-D-ribulose 5-phosphate [RHEA:21540]
  Location: Cytoplasm
  Evidence for the pathway: by sequence model
Step 4 of 5: Indole-3-glycerol phosphate synthase, gene trpC (SAV_6175), UniProt Q82A84, EC 4.1.1.48
  1-(2-carboxyphenylamino)-1-deoxy-D-ribulose 5-phosphate + H(+) = (1S,2R)-1-C-(indol-3-yl)glycerol 3-phosphate + CO2 + H2O [RHEA:23476]
  Evidence for the pathway: by sequence model
Step 5 of 5: Tryptophan synthase alpha chain, gene trpA (SAV_6178), UniProt Q82A81, EC 4.2.1.20
  (1S,2R)-1-C-(indol-3-yl)glycerol 3-phosphate + L-serine = D-glyceraldehyde 3-phosphate + L-tryptophan + H2O [RHEA:10532]
  Function: The alpha subunit is responsible for the aldol cleavage of indoleglycerol phosphate to indole and glyceraldehyde 3-phosphate.
  Evidence for the pathway: by sequence model
Step 5 of 5: Tryptophan synthase beta chain, gene trpB (SAV_6177), UniProt Q82A82, EC 4.2.1.20
  (1S,2R)-1-C-(indol-3-yl)glycerol 3-phosphate + L-serine = D-glyceraldehyde 3-phosphate + L-tryptophan + H2O [RHEA:10532]
  Cofactors: pyridoxal 5'-phosphate
  Function: The beta subunit is responsible for the synthesis of L-tryptophan from indole and L-serine.
  Evidence for the pathway: by sequence model
